MNXR199159: reaction in the MetaNetX namespace

Reaction: (2E,4E)-2,4-Dihydroxy-4-[6-(4-hydroxyphenyl)-2,4-dioxodihydro-2H-pyran-3(4H)-ylidene]but-2-enoate (MNXM1556141) + H2O (WATER) = 5-(4-Hydroxyphenyl)-3-oxovalero-delta-lactone (MNXM1556142) + 2 H(+) (MNXM1) + oxaloacetate (MNXM46)
Mass and charge balanced.
Compounds:
- (2E,4E)-2,4-Dihydroxy-4-[6-(4-hydroxyphenyl)-2,4-dioxodihydro-2H-pyran-3(4H)-ylidene]but-2-enoate (MNXM1556141; keggC:C22569), C15H12O8, charge 0, SMILES O=C(O)/C(O)=C\C(O)=C1\C(=O)CC(C2=CC=C(O)C=C2)OC1=O
- H2O (WATER; mnx:WATER), H2O, charge 0, SMILES [H]O[H]
- 5-(4-Hydroxyphenyl)-3-oxovalero-delta-lactone (MNXM1556142; keggC:C22570), C11H10O4, charge 0, SMILES O=C1CC(=O)OC(C2=CC=C(O)C=C2)C1
- H(+) (MNXM1; mnx:PROTON), H, charge 1, SMILES [H+]
- oxaloacetate (MNXM46; chebi:16452), C4H2O5, charge -2, SMILES O=C([O-])CC(=O)C(=O)[O-]

The same reaction in each source database:
- KEGG R13076: (2E,4E)-2,4-Dihydroxy-4-[6-(4-hydroxyphenyl)-2,4-dioxodihydro-2H-pyran-3(4H)-ylidene]but-2-enoate + H2O <=> 5-(4-Hydroxyphenyl)-3-oxovalero-delta-lactone + Oxaloacetate
